Protein: TRIM50 (tripartite motif containing 50)
Species: Homo sapiens
Database: PhosphoSitePlus regulatory sites
Protein type: EC 6.3.2.-; Ligase; UBIQUITIN LIGASE; Ubiquitin conjugating system; Ubiquitin ligase
UniProt: Q86XT4

Modified sites with a known effect (1):
- K373 acetylation: IKGTASRkGKLNRSP | domain SPRY | function: ubiquitination; intracellular localization | note: inhibits ubiquitination | PMID 24308962
